Pathway figure: Prostate Cancer Metastasis
Paper: Prostate Cancer Metastasis — Fueled by Fat?. Cory Abate-Shen. N Engl J Med. 2018 Apr 26;378(17):1643-1645. PMC6153443, Figure 1
Text mining of the figure suggests these Mus musculus genes: Pten, Pml, Apk

Caption: A recent study in mouse models by Chen et al. showed that deletion of two tumor-suppressor genes commonly lost in prostate cancer resulted in the activation of the mitogen-activated protein kinase (MAPK) pathway and increased production of lipids in prostate cancer cells (Panel A). The authors observed a similar effect when the mice were fed a high-fat diet, and they found that the effect was suppressed with the administration of fatostatin, a molecule that blocks adipogenesis (Panel B). Upward arrows indicate increased, and downward arrows decreased.
